Organism: Mus musculus
Source: CORUM 5.0

Subunits:
1. Csnk2a1
2. Csnk2a2
3. Csnk2b
4. Ksr1

Complex: Ksr1-CK2 complex